MNXR199149: reaction in the MetaNetX namespace

Reaction: 6'-Hydroxy-O-desmethylangolensin (MNXM118330) = dihydrogenistein (MNXM1370045)
Not balanced or not checked.
Compounds:
- 6'-Hydroxy-O-desmethylangolensin (MNXM118330; chebi:88662), C15H14O5, charge 0, SMILES CC(C(=O)C1=C(O)C=C(O)C=C1O)C1=CC=C(O)C=C1
- dihydrogenistein (MNXM1370045; chebi:34707), C15H12O5, charge 0, SMILES O=C1C2=C(O)C=C(O)C=C2OCC1C1=CC=C(O)C=C1

The same reaction in each source database:
- KEGG R13062: Dihydrogenistein <=> 6'-Hydroxy-O-desmethylangolensin
